Fur regulon
Vibrio cholerae O395, CollecTF

Regulator gene: A5F6G4

Repressed targets (2):
- VC0395_A1802: site GTTAATGATATACATTCTC at NC_009457.1:1915186-1915204, Northern blot, Visual sequence inspection, PMID 8083157
- VC0395_A1801: site GATAATGATTATTATTAAC at NC_009457.1:1914060-1914078, Beta-gal reporter assay, DNAse footprinting, Visual sequence inspection, PMID 10692380
